Pathway figure: Distinct Integrin-Dependent Signals Define Requirements for Lytic Granule Convergence and Polarization in Natural Killer Cells
Paper: Distinct Integrin-Dependent Signals Define Requirements for Lytic Granule Convergence and Polarization in Natural Killer Cells. Hsiang-Ting Hsu, et al. Sci Signal. ;7(346):pe24-pe24. PMC4369380, F1
Text mining of the figure suggests these Homo sapiens genes: SRC, ILK, ICAM1

Caption: (A) After engagement of LFA-1, lytic granules in NK cells converge on the MTOC through the minus-end–directed function of the dynein motor complex and signaling by Src family kinases (, ). This process can also be activated by stimulating NK cells with interleukin-2 (IL-2) (). Zhang et al. demonstrated that the activation of ILK, leupaxin, Pyk2, and CLIP-170 in response to LFA-1 engagement was specifically required for the convergence of NK cell lytic granules on the MTOC. Although other NK cell–activating receptors promote convergence, the unbiased subtractive proteomics performed by Zhang et al. has defined these signals as at least minimally required by LFA-1 in inducing convergence function, which thus distinguishes them from those involved in the general activation of NK cells by CD16. ICAM-1, intercellular adhesion molecule–1. (B) Engagement of LFA-1 also stimulates the polarization of lytic granules and the MTOC to the immunological synapse in NK cells. Polarization of the MTOC is likely to depend on synaptic dynein through microtubule end-capture shrinkage (). Zhang et al. determined that a limited set of signals partially overlapping with those involved in convergence are necessary downstream of LFA-1 to promote polarization. Again, the subtractive proteomics eliminated signals common to general NK cell activation by CD16. For granule polarization to the immunological synapse, LFA-1 engagement caused the recruitment of ILK into close proximity with the cytoplasmic tail of the β2 subunit of LFA-1, which further activated the downstream signaling molecules γ-parvin, Leupaxin, RhoGEF7, and Pyk2. RhoGEF7, a direct activator of Cdc42, and Pyk2, an indirect activator of Cdc42 (through inhibition of RhoGAP proteins), then stimulate activation of the Cdc42 signaling pathway, which establishes cell polarity during cell migration and division (). Within the Cdc42 signaling pathway, Par6, APC, and CLIP-170 are required for the polarization of granules and the MTOC in human NK cells. PI3K, phosphatidylinositol 3-kinase.
